Pathway figure: Polyphenols and immunomodulation: a mitochondria-centered multi-modal approach
Paper: Polyphenols: immunonutrients tipping the balance of immunometabolism in chronic diseases. Carolina Ferreira, et al. Front Immunol. 2024;15(NA). PMC10978763, F3
Possible Homo sapiens genes, matched automatically to the figure's text: BCR, AHR, NLRP3, STAT3, MT-CO2, ICAM1, MTOR, FAS

Caption: Polyphenols and immunomodulation: a mitochondria-centered multi-modal approach. Polyphenols impact immunometabolic reprogramming through four regulatory axes: first, they activate nutrient sensing via stress-response pathways and growth factors, essential for immune responses. Second, polyphenols regulate mTOR/AMPK balance and inflammatory responses in immune cells and serve as well-tolerated caloric restriction mimetics. Third, they interfere with the assembly of NLRP3 in endoplasmic reticulum-mitochondria contact sites, inhibiting its activation while improving mitochondrial biogenesis and autophagosome-lysosome fusion. Finally, polyphenols impact chromatin remodeling through modulation of histone deacetylase/acetyltransferase, thereby coordinating both epigenetic and metabolic reprogramming. Figure created in BioRender.com
